FNTB (farnesyltransferase, CAAX box, beta)
Signalling relations curated in SPIKE. Organism: Homo sapiens.

- Interacts with: FNTA (IP) [PMID 12036349, 16189514]; PTP4A3 (Y2H) [PMID 17145710]; PTP4A2 (Y2H) [PMID 17145710, 17353931]